GRM4 (glutamate receptor, metabotropic 4)
Signalling relations curated in SPIKE. Organism: Homo sapiens.

- Member of: GLUTAMATE receptors (family)